3-Hydroxypropanal (cpd00714) in ModelSEED biochemistry

formula C3H6O2, charge 0, mass 74.0; SMILES O=CCCO; InChIKey AKXKFZDCRYJKTF-UHFFFAOYSA-N

Synonyms: 3-hydroxypropionaldehyde; beta-hydroxypropionaldehyde; hydroxypropionaldehyde; reuterin

KEGG C00969; MetaCyc HYDROXYPROPANAL; ChEBI 17871; BiGG 3hppnl

Formed in:
- Glycerol => H2O + 3-Hydroxypropanal (rxn00768, EC 4.2.1.30)
- NAD + 1,3-Propanediol <=> NADH + H+ + 3-Hydroxypropanal (rxn02235, EC 1.1.1.202)
- 1alpha,25-dihydroxy-2beta-(1,3-dihydroxypropoxy)-cholecalciferol => 3-Hydroxypropanal + 1alpha,2beta,25-trihydroxycholecalciferol (rxn55363)
- 3-hydroxypropanal dimer => 2 3-Hydroxypropanal (rxn57355)
- 3-hydroxypropanal hydrate => H2O + 3-Hydroxypropanal (rxn60126)
Consumed in:
- H2O + NAD + 3-Hydroxypropanal => NADH + 2 H+ + Hydracrylic acid (rxn26348, EC 1.2.1.-)
- NADPH + H+ + 3-Hydroxypropanal <=> NADP + 1,3-Propanediol (rxn26410, EC 1.1.1.-)
- H2O + 3-Hydroxypropanal + NAD-P-OR-NOP <=> 2 H+ + Hydracrylic acid + NADH-P-OR-NOP (rxn41558, EC 1.2.1.99)
- 3-Hydroxypropanal <=> H2O + Propenal (rxn59114)